Drug: Nelitolimod (USAN)
KEGG drug D12855

Properties
  Formula: C293H369N112O149P29S29
  Exact mass: 9664.9032
  Mol weight: 9671.92
  Type: Nucleotide Antisense oligonucleotide
  Sequence: (DNA) (5'-3') d(T-C-G-A-A-C-G-T-T-C-G-A-A-C-G-T-T-C-G-A-A-C-G-T-T-C-G-A-A-T) (-bond:P-thio)

Efficacy
  Antineoplastic, Toll-like receptor agonist

Targets
  TLR9 (CD289)

Pathways of the targets
  Toll-like receptor signaling pathway (hsa04620)

Classification
  Target-based classification of drugs > Cytokines and receptors > Pattern recognition receptors > Toll-like receptors > TLR9 (CD289)

Comment
  Chemical structure group: DG03303

Cross-references
  CAS: 1961321-30-1
  PubChem: 497621268
